E3 ubiquitin ligase: RNF123 (ring finger protein 123)
Species: Homo sapiens
Database: UbiBrowser, known E3 ligase substrates
Description: E3 family: RING

Substrates (6):
- CCNG2 (cyclin G2): We also discovered that the E3 ligase Ring finger protein 123 (RNF123), as a novel CCNG2 target among HTR8/SVneo cells, interacted with Dvl2 and participated in CCNG2-induced polyubiquitination degradation of Dvl2; PMID 33205477
- CBX5 (chromobox 5): PMID 23077635
- CDKN1B (cyclin dependent kinase inhibitor 1B): Deubiquitinates and prevents proteasomal degradation of RNF123 which in turn stimulates CDKN1B ubiquitin-dependent degradation thereby playing a role in cell proliferation
- NFKB1 (nuclear factor kappa B subunit 1): Here, we identify KPC1 as the Ub ligase (E3) that binds to the ankyrin repeats domain of p105, ubiquitinates it, and mediates its processing both under basal conditions and following signaling; PMID 25860612
- DVL2 (dishevelled segment polarity protein 2): We also discovered that the E3 ligase Ring finger protein 123 (RNF123), as a novel CCNG2 target among HTR8/SVneo cells, interacted with Dvl2 and participated in CCNG2-induced polyubiquitination degradation of Dvl2; PMID 33205477
- CBX1 (chromobox 1): PMID 23077635
